Organism: Homo sapiens
Source: UniProt tissue, tissue

Members (9):
- E2F2, GHRL, INSL3, LDOC1, MMP21, MMP28, OS9, PDE7A, SCGB1D2

Category: Well